Curated chemical-gene interactions, Comparative Toxicogenomics Database
Organism: organism not stated

The compound results in increased activity of protein:
- PPARD (PMID 29084084)

Interactions in context:
- CBS results in increased chemical synthesis of the compound (PMID 25205294)
- CTH results in increased chemical synthesis of the compound (PMID 25205294)
- MPST results in increased chemical synthesis of the compound (PMID 25205294)
- the compound results in increased phosphorylation of and results in increased activity of NOS3 protein (PMID 29084084)

Effects on cell and tissue processes:
- the compound results in increased activation of protein kinase B activity (PMID 29084084)
- the compound results in increased AMP-activated protein kinase activity (PMID 29084084)
- the compound affects cellular response to toxic substance, in Lymphocytes (PMID 23479079)
- the compound results in increased formation of peptidyl-cystine persulfide by sulphur transfer from H2S (PMID 34242567)

Compound: Hydrogen Sulfide (MeSH D006862)
